Organism: Escherichia coli K-12 MG1655
Location: Cell inner membrane; Multi-pass membrane protein
General function: Carbohydrate transport and metabolism
Specific function: Specific function unknown

Gene Ontology
Component: cell part; membrane

References
PMID 9278503, PMID 15919996, PMID 16738553, PMID 8312607

Protein: Uncharacterized inner membrane transporter yhbE (yhbE, b3184, UniProt P0AA73)